Curated lipid reactions of one Mus musculus enzyme (SwissLipids):

1. propionyl-CoA + choloyl-CoA <= 3alpha,7alpha,12alpha-trihydroxy-24-oxo-5beta-cholestan-26-oyl-CoA + CoA (RHEA:16867)

This is Scp2 (Sterol carrier protein 2, P32020), Mus musculus.